Organism: Mus musculus
Source: miRTarBase
Content: experimentally tested microRNA to target interactions; genes are those of the organism named

Repressed targets with strong evidence (2):
- Igf1r (insulin-like growth factor I receptor): Western blot; PMID 23360399
- Tnf (tumor necrosis factor): Western blot; PMID 23360399

Weak evidence from HITS-CLIP, PMID 21258322 (4):
Ctla2a Mcmdc2 Nsa2 Phf14

Weak evidence from HITS-CLIP, PMID 23142080 (4):
- Braf (B-Raf proto-oncogene, serine/threonine kinase)
- Dusp8 (dual specificity phosphatase 8)
- Gna14 (guanine nucleotide binding protein, alpha 14)
- Tfam (transcription factor A, mitochondrial)

Weak evidence from HITS-CLIP, PMID 25083871 (4):
- Cxcl11 (chemokine (C-X-C motif) ligand 11)
- Ca5b (carbonic anhydrase 5B)
- Prss43 (serine protease 43)
- Clvs1 (clavesin 1)

microRNA: mmu-miR-296-3p
